Schematic presentation elucidating proposed mechanisms that TLB protects PC12 cells against oxidative stress-induced injury
Trilobatin Protects Against Oxidative Injury in Neuronal PC12 Cells Through Regulating Mitochondrial ROS Homeostasis Mediated by AMPK/Nrf2/Sirt3 Signaling Pathway. Jianmei Gao, et al. Front Mol Neurosci. 2018;11:267. PMC6077207, F8

The schematic presentation elucidating proposed mechanisms that TLB protects PC12 cells against oxidative stress-induced injury. Excessivemitochondrial reactive oxygen species (mtROS) production is triggered by H2O2 leading to oxidative injury in neuronal cell, and even apoptosis. TLB mitigates overproduction of mtROS and amelioriates the damage of mitochondrial respiratory chain induced by H2O2 through mediating the AMPK/Nrf2/Sirt3 axis.

Automatic matches of the figure's words to Homo sapiens gene names (unchecked): KEAP1, IDH2, SOD2, SIRT3
